Reaction: 1-(1-Alkenyl)-sn-glycero-3-phosphocholine + Fatty acid = Plasmenylcholine + H2O
Not balanced or not checked.
Compounds:
- 1-(1-Alkenyl)-sn-glycero-3-phosphocholine (MNXM1107885; keggC:C04517), C10H22NO6P*, charge 1, SMILES [*]/C=C\OC[C@@H](O)COP(=O)(O)OCC[N+](C)(C)C
- Fatty acid (MNXM739606; keggC:C00162), CHO2*, charge 0, SMILES [*]C(=O)O
- Plasmenylcholine (MNXM730344; keggC:C00958), C11H21NO7P*2, charge 1, SMILES [*]/C=C\OCC(COP(=O)(O)OCC[N+](C)(C)C)OC([*])=O
- H2O (WATER; mnx:WATER), H2O, charge 0, SMILES [H]O[H]

The same reaction in each source database:
- KEGG: Plasmenylcholine + H2O <=> 1-(1-Alkenyl)-sn-glycero-3-phosphocholine + Fatty acid

Names: plasmenylcholine 2-acylhydrolase; phospholipase A2
EC numbers: 3.1.1.4 (phospholipase A2)
Source identifiers: KEGG R03107
MetaNetX MNXR148008
